Interstellar formation of 1,2-propanediol (CH3CH(OH)CH2OH) and 1,2-ethenediol (HOCHCHOH)—key precursors to sugars and sugar derivatives
Interstellar formation of 1,2-propanediol (CH3CH(OH)CH2OH) and 1,2-ethenediol (HOCHCHOH)—key precursors to sugars and sugar derivatives. Jia Wang, et al. Chem Sci. 2025 Oct 8;16(44). PMC12520177, F1

Proposed formation pathway of 1,2-propanediol in interstellar ices and its potential role as a precursor to biorelevant molecules. 1,2-Propanediol (5) is formed via radical–radical recombination of the methyl (ĊH3, 17) radical with the 1,2-dihydroxyethyl (HOĊHCH2OH, 18) radical in model interstellar ice carrying methane (CH4) and ethylene glycol (HOCH2CH2OH, 3). Upon radiation by galactic cosmic ray proxies in form of energetic electrons, 5 serves as a molecular building block of sugars and sugar-related molecules such as glycolaldehyde (8), lactaldehyde (9), and lactic acid (12). Additionally, 5 can facilitate the abiotic synthesis of glycerol (4), methylglyoxal (10), and pyruvic acid (11), contributing to the synthesis of essential biorelevant compounds such as phospholipids, amino acids, and peptides. In contemporary biochemistry, 5 is a key product in the methylglyoxal pathway (blue arrows), by which glucose is metabolized to pyruvate without the generation of adenosine triphosphate (ATP)
